A compound

Properties
* Formula: C21H21N. HCl
* Exact mass: 323.1441
* Mol weight: 323.8591

This compound is Naftifine hydrochloride.
KEGG compound C08072

Comment
* Same as: D00883

Cross-references
* CAS: 65473-14-5
* PubChem: 10272
* ChEBI: 7452
* NIKKAJI: J244.941B
